RPP25 (Homo sapiens): relations recorded in Comparative Toxicogenomics Database
This database curates links between chemicals and genes. Its gene-to-gene pairs are inferred by rule, often only because both genes are linked to the same chemical, so the cited papers may not show a direct effect.

RPP25 has its expression controlled by NOG [PMID 27188386]; PIK3CA [PMID 20453058].
RPP25 is affected by (-)-epigallocatechin 3-gallate [PMID 22079256]; 17beta-estradiol [PMID 19484750, 31614463]; Arsenic [PMID 18414638]; N(alpha)-methyl-L-tryptophan [PMID 31054353]; T-2 toxin [PMID 34581912]; afimoxifene [PMID 21233418]; aflatoxin B1 [PMID 22100608]; benzo[a]pyrene [PMID 27901495, 32234424]; cytarabine [PMID 21198554]; diazinon [PMID 22964155]; dorsomorphin [PMID 27188386]; doxorubicin [PMID 29803840]; entinostat [PMID 26272509, 27188386]; estrogen [PMID 21233418]; iron dichloride [PMID 35984750]; methylisothiazolinone [PMID 31629900]; methylmercury chloride [PMID 23179753]; panobinostat [PMID 26272509, 27188386]; paracetamol [PMID 26690555, 29067470]; phenylmercury acetate [PMID 26272509, 27188386]; potassium chromate [PMID 22079256]; ribonucleotide; sodium arsenite [PMID 28589171, 28595984, 34032870]; tebuconazole [PMID 30458266]; temozolomide [PMID 31758290].
RPP25 is affected by triclosan [PMID 30510588]; valproic acid [PMID 23179753, 24935251, 25979313, 26272509, 27188386].